Organism: Salmonella agona (strain SL483)

Member: Crotonobetainyl-CoA reductase, gene caiA (SeAg_B0080), UniProt B5F752, EC 1.3.8.13
  4-(trimethylamino)butanoyl-CoA + oxidized [electron-transfer flavoprotein] + H(+) = crotonobetainyl-CoA + reduced [electron-transfer flavoprotein] [RHEA:51584]
  Cofactors: FAD
  Location: Cytoplasm
  Evidence for the pathway: by sequence model
Member: Crotonobetaine/carnitine--CoA ligase, gene caiC (SeAg_B0078), UniProt B5F750, EC 6.2.1.48
  4-(trimethylamino)butanoate + ATP + CoA = 4-(trimethylamino)butanoyl-CoA + AMP + diphosphate [RHEA:55960]
  crotonobetaine + ATP + CoA = crotonobetainyl-CoA + AMP + diphosphate [RHEA:30079]
  (R)-carnitine + ATP + CoA = (R)-carnitinyl-CoA + AMP + diphosphate [RHEA:28514]
  Function: Catalyzes the transfer of CoA to carnitine, generating the initial carnitinyl-CoA needed for the CaiB reaction cycle. Also has activity toward crotonobetaine and gamma-butyrobetaine.
  Evidence for the pathway: by sequence model
Member: Carnitinyl-CoA dehydratase, gene caiD (SeAg_B0077), UniProt B5F749, EC 4.2.1.149
  (R)-carnitinyl-CoA = crotonobetainyl-CoA + H2O [RHEA:28338]
  Function: Catalyzes the reversible dehydration of L-carnitinyl-CoA to crotonobetainyl-CoA.
  Evidence for the pathway: by sequence model
Member: Carnitine operon protein CaiE, gene caiE (SeAg_B0076), UniProt B5F748
  Function: Overproduction of CaiE stimulates the activity of CaiB and CaiD.
  Evidence for the pathway: by sequence model
Member: L-carnitine/gamma-butyrobetaine antiporter, gene caiT (SeAg_B0081), UniProt B5F753
  4-(trimethylamino)butanoate(in) + (R)-carnitine(out) = 4-(trimethylamino)butanoate(out) + (R)-carnitine(in) [RHEA:29427]
  Location: Cell inner membrane; Multi-pass membrane protein
  Evidence for the pathway: by sequence model
Member: Protein FixA, gene fixA (SeAg_B0084), UniProt B5F756
  Function: Required for anaerobic carnitine reduction. May bring reductant to CaiA.
  Evidence for the pathway: by sequence model
Member: Protein FixB, gene fixB (SeAg_B0085), UniProt B5F757
  Function: Required for anaerobic carnitine reduction. May bring reductant to CaiA.
  Evidence for the pathway: by sequence model

Pathway: carnitine metabolism (amine and polyamine metabolism) in Salmonella agona (strain SL483).
